salvage pathways of pyrimidine deoxyribonucleotides

Organism: Homo sapiens
Source: HumanCyc (Pathway Commons 12) PWY0-181

Steps in order:

1. deoxycytidine + H2O → ammonia + deoxyuridine
Reaction: deoxycytidine + H2O => ammonia + deoxyuridine
Compartment: cytosol
Enzyme or catalyst: Activation-induced cytidine deaminase (AICDA) | Cytidine deaminase (CDA) (EC 3.5.4.14)
Where:
  deoxycytidine = 2'-deoxycytidine
  deoxyuridine = 2'-deoxyuridine
Next: step 2, step 5

2. deoxyuridine + phosphate → deoxyribose-1-phosphate + uracil
Reaction: deoxyuridine + phosphate => deoxyribose-1-phosphate + uracil
Compartment: cytosol
Where:
  deoxyribose-1-phosphate = 2-deoxy-D-ribofuranose 1-phosphate
Next: step 3

3. thymidine + phosphate ↔ deoxyribose-1-phosphate + thymine
Reaction: deoxyribose-1-phosphate + thymine => phosphate + thymidine
Compartment: cytosol
Enzyme or catalyst: TP (TYMP) [extracellular region] (EC 2.4.2.4)
Next: step 4

4. thymidine + ATP → dTMP + ADP + H+
Reaction: ATP + thymidine => dTMP + ADP + H+
Compartment: cytosol
Enzyme or catalyst: Mt-TK (TK2) [mitochondrion] | Thymidine kinase, cytosolic (TK1) [cytoplasm] (EC 2.7.1.21)

5. deoxyuridine + ATP → dUMP + ADP + H+
Reaction: ATP + deoxyuridine => ADP + H+ + dUMP
Compartment: cytosol
Enzyme or catalyst: Mt-TK (TK2) [mitochondrion] | Thymidine kinase, cytosolic (TK1) [cytoplasm] (EC 2.7.1.21)

Members (5): AICDA, CDA, TK1, TK2, TYMP